CAFs drive resistance-related paracrine pathways in the TME
Adaptive Mechanisms of Tumor Therapy Resistance Driven by Tumor Microenvironment. Peijie Wu, et al. Front Cell Dev Biol. 2021;9:641469. PMC7957022, F3

CAFs drive resistance-related paracrine pathways in the TME. CAFs provide an adaptive response for resistance by secreting chemokines, growth factors, metabolites, and exosomes, which activate various signaling pathways in cancer cells, including PI3K-Akt/MAPK, NF-κB, and STAT3. PI3K-Akt, the phosphatidylinositol 3-kinase (PI3K)/protein kinase B (AKT) signaling pathway; MAPK, mitogen-activated protein kinase pathway; NF-κB, nuclear factor-κB; STAT3, signal transducer and activator of transcription 3.

Text mining of the figure suggests these Homo sapiens genes: IGFBP3, STC1, HGF, STAT3, IRAK4, ATP7B, ATP7A, IL1B, FGF5, SHH
